PCGEM1 (Homo sapiens): relations recorded in Comparative Toxicogenomics Database

PCGEM1 is affected by 17beta-estradiol [PMID 31614463]; aflatoxin B1 [PMID 27153756]; bisphenol A [PMID 31601247]; valproic acid [PMID 29154799].